Regulon: PyrR regulon
Species: Clostridium kluyveri DSM 555
Database: RegPrecise 3
Biological process: Pyrimidine metabolism
Effector: PyrR
Regulator family: RF00515
Regulog: PyrR - Clostridiaceae
Regulator type: RNA regulatory element
Size: 11 genes in 3 operons
Method: comparative genomics reconstruction; positions are relative to the first gene's start codon

Regulated operons:
- carA-carB. Element: TACACTTTAAATTGG... at -216 (score 31.5). Genes: carA (CKL_0649): Carbamoyl-phosphate synthase small chain (EC 6.3.5.5); carB (CKL_0650): Carbamoyl-phosphate synthase large chain (EC 6.3.5.5).
- pyrR-pyrP. Element: AATATCCTTTAAAAT... at -119 (score 42.7). Genes: pyrR (CKL_1201): Uracil phosphoribosyltransferase (EC 2.4.2.9) / Pyrimidine operon regulatory protein PyrR; pyrP (CKL_1200): Uracil permease.
- pyrB-pyrI-pyrC-pyrF-pyrK-pyrD-pyrE. Element: CTGAACCTTTAAGAC... at -151 (score 45.5). Genes: pyrB (CKL_3361): Aspartate carbamoyltransferase (EC 2.1.3.2); pyrI (CKL_3360): Aspartate carbamoyltransferase regulatory chain (PyrI); pyrC (CKL_3359): Dihydroorotase (EC 3.5.2.3); pyrF (CKL_3358): Orotidine 5'-phosphate decarboxylase (EC 4.1.1.23); pyrK (CKL_3357): Dihydroorotate dehydrogenase electron transfer subunit (EC 1.3.3.1); pyrD (CKL_3356): Dihydroorotate dehydrogenase, catalytic subunit (EC 1.3.3.1); pyrE (CKL_3355): Orotate phosphoribosyltransferase (EC 2.4.2.10).
